NCAM1: pathway-derived functional interactions
Reactome functional interaction network. Organism: Homo sapiens.

NCAM1 acts on [catalysis] HRAS, KRAS, NRAS.
NCAM1 inhibits (-) [inhibition, same complex, shared input] FGFR1.
NCAM1 is acted on by [catalysis, same complex, shared input] PTK2, PTPRA.
NCAM1 is acted on by [catalysis] SRC, ST8SIA2, ST8SIA4.
NCAM1 is acted on by [expression control] HOXA5, HOXB8, HOXB9, LEF1, PAX8.
NCAM1 is functionally linked, without direction, to [same complex, shared input] AGRN, ARTN, CACNA1C, CACNA1D, CACNA1G, CACNA1H, CACNA1I, CACNA1S, CACNB1, CACNB2, CACNB3, CACNB4, CNTN2, COL4A1, COL4A2, COL4A3, COL4A4, COL4A5, COL6A1, COL6A2, COL6A3, COL9A1, COL9A2, COL9A3, FGF6, FGFR2, FYN, GDNF, GFRA1, GRB2, L1CAM, NCAN, NRTN, PRNP, PSPN, SOS1, SPTA1, SPTAN1, SPTB, SPTBN1, SPTBN2, SPTBN4, SPTBN5.